# Caspase recruitment domain containing
Organism: Homo sapiens
Source: HGNC, mainclass

Members (31):
1. APAF1, BCL10, BIRC2, BIRC3, CARD10, CARD11, CARD14, CARD16, CARD18, CARD19, CARD6, CARD8, CARD9, CASP1, CASP12, CASP2, CASP4, CASP5, CASP9, CRADD, IFIH1, MAVS, NLRC4, NLRP1, NOD1, NOD2, NOL3, PYCARD, QRICH1, RIGI, RIPK2